Transport, Outer Membrane Porin in Shigella flexneri 2002017 (part 1 of 2)
Subsystem of iSFxv_1172, a genome-scale metabolic model of Shigella flexneri 2002017. It holds 271 reactions and 6 genes.

- (R)-Propane-1,2-diol [extracellular space] <-> (R)-Propane-1,2-diol [periplasm]. (R)-Propane-1,2-diol transport via diffusion (extracellular to periplasm), encoded by phoE or ompF or ompN or ompC.
- (S)-Propane-1,2-diol [extracellular space] <-> (S)-Propane-1,2-diol [periplasm]. (S)-Propane-1,2-diol transport via diffusion (extracellular to periplasm), encoded by phoE or ompF or ompN or ompC.
- 2',3'-Cyclic AMP [extracellular space] <-> 2',3'-Cyclic AMP [periplasm]. 23cAMP transport via diffusion (extracellular to periplasm), encoded by phoE or ompF or ompN or ompC.
- 2',3'-Cyclic CMP [extracellular space] <-> 2',3'-Cyclic CMP [periplasm]. 23cCMP transport via diffusion (extracellular to periplasm), encoded by phoE or ompF or ompN or ompC.
- 2',3'-Cyclic GMP [extracellular space] <-> 2',3'-Cyclic GMP [periplasm]. 23cGMP transport via diffusion (extracellular to periplasm), encoded by phoE or ompF or ompN or ompC.
- 2',3'-Cyclic UMP [extracellular space] <-> 2',3'-Cyclic UMP [periplasm]. 23cUMP transport via diffusion (extracellular to periplasm), encoded by phoE or ompF or ompN or ompC.
- 2,3-diaminopropionate [extracellular space] <-> 2,3-diaminopropionate [periplasm]. 2,3-diaminopropionate transport via diffusion, encoded by phoE or ompF or ompN or ompC.
- Meso-2,6-Diaminoheptanedioate [extracellular space] <-> Meso-2,6-Diaminoheptanedioate [periplasm]. Meso-2,6-Diaminoheptanedioate transport via diffusion (extracellular to periplasm), encoded by phoE or ompF or ompN or ompC.
- L-alanine-D-glutamate-meso-2,6-diaminoheptanedioate [extracellular space] <-> L-alanine-D-glutamate-meso-2,6-diaminoheptanedioate [periplasm]. LalaDgluMdap (tripeptide) transport via diffusion (extracellular to periplasm), encoded by phoE or ompF or ompN or ompC.
- 3 UMP [extracellular space] <-> 3 UMP [periplasm]. 3UMP transport via diffusion (extracellular to periplasm), encoded by phoE or ompF or ompN or ompC.
- 4-Hydroxyphenylacetaldehyde [extracellular space] <-> 4-Hydroxyphenylacetaldehyde [periplasm]. 4-hydroxyphenylacetaldehyde transport via diffusion (extracellular to periplasm), encoded by phoE or ompF or ompN or ompC.
- 3,4-Dihydroxyphenylacetaldehyde [extracellular space] <-> 3,4-Dihydroxyphenylacetaldehyde [periplasm]. Dihydroxyphenylacetaldehyde transport via diffusion (extracellular to periplasm), encoded by phoE or ompF or ompN or ompC.
- 3 AMP [extracellular space] <-> 3 AMP [periplasm]. 3AMP transport via diffusion (extracellular to periplasm), encoded by phoE or ompF or ompN or ompC.
- L-alanine-D-glutamate-meso-2,6-diaminoheptanedioate-D-alanine [extracellular space] <-> L-alanine-D-glutamate-meso-2,6-diaminoheptanedioate-D-alanine [periplasm]. LalaDgluMdapDala (pentapeptide) transport via diffusion (extracellular to periplasm), encoded by phoE or ompF or ompN or ompC.
- 3 CMP [extracellular space] <-> 3 CMP [periplasm]. 3CMP transport via diffusion (extracellular to periplasm), encoded by phoE or ompF or ompN or ompC.
- Guanosine 3 phosphate [extracellular space] <-> Guanosine 3 phosphate [periplasm]. 3GMP transport via diffusion (extracellular to periplasm), encoded by ompF or ompN or ompC or phoE.
- 5-Dehydro-D-gluconate [extracellular space] <-> 5-Dehydro-D-gluconate [periplasm]. 5-Dehydro-D-gluconate transport via diffusion (extracellular to periplasm), encoded by phoE or ompF or ompC or ompN.
- 5-Methylthio-D-ribose [extracellular space] <-> 5-Methylthio-D-ribose [periplasm]. 5-Methylthio-D-ribose transport via proton diffusion (extracellular to periplasm), encoded by ompN or ompF or ompC or phoE.
- 3-Hydroxypropanoate [extracellular space] <-> 3-Hydroxypropanoate [periplasm]. 3-hydroxypropionate transport via diffusion (extracellular to periplasm), encoded by ompN or ompF or ompC or phoE.
- 4-Aminobutanoate [extracellular space] <-> 4-Aminobutanoate [periplasm]. 4-aminobutyrate transport via diffusion (extracellular to periplasm), encoded by phoE or ompF or ompN or ompC.
- Acetoacetate [extracellular space] <-> Acetoacetate [periplasm]. Acetoacetate transport via diffusion (extracellular to periplasm), encoded by phoE or ompF or ompN or ompC.
- Acetaldehyde [extracellular space] <-> Acetaldehyde [periplasm]. Acetaldehyde transport via diffusion (extracellular to periplasm), encoded by phoE or ompF or ompN or ompC.
- N-Acetyl-D-galactosamine 1-phosphate [extracellular space] <-> N-Acetyl-D-galactosamine 1-phosphate [periplasm]. N-acetyl-D-galactosamine 1-phosphate transport via diffusion (extracellular to periplasm), encoded by phoE or ompF or ompN or ompC.
- N-Acetyl-D-galactosamine [extracellular space] <-> N-Acetyl-D-galactosamine [periplasm]. N-acetyl-D-galactosamine transport via diffusion (extracellular to periplasm), encoded by phoE or ompF or ompN or ompC.
- N-Acetyl-D-glucosamine [extracellular space] <-> N-Acetyl-D-glucosamine [periplasm]. N-Acetyl-D-glucosamine transport via diffusion (extracellular to periplasm), encoded by phoE or ompF or ompN or ompC.
- N-Acetyl-D-glucosamine 1-phosphate [extracellular space] <-> N-Acetyl-D-glucosamine 1-phosphate [periplasm]. N-acetyl-D-glucosamine 1-phosphate transport via diffusion (extracellular to periplasm), encoded by phoE or ompF or ompN or ompC.
- N-Acetyl-D-mannosamine [extracellular space] <-> N-Acetyl-D-mannosamine [periplasm]. N-acetyl-D-mannosamine transport via diffusion (extracellular to periplasm), encoded by phoE or ompF or ompN or ompC.
- N-Acetylmuramate [extracellular space] -> N-Acetylmuramate [periplasm]. N-acetylmuramate transport via diffusion (extracellular to periplasm), encoded by phoE or ompF or ompN or ompC.
- Agmatine [extracellular space] <-> Agmatine [periplasm]. Agmatine transport via diffusion (extracellular to periplasm), encoded by phoE or ompF or ompN or ompC.
- L-Alanine [extracellular space] <-> L-Alanine [periplasm]. L-alanine transport via diffusion (extracellular to periplasm), encoded by phoE or ompF or ompN or ompC.
- O-Acetyl-L-serine [extracellular space] <-> O-Acetyl-L-serine [periplasm]. O-Acetyl-L-serine transport via diffusion (extracellular to periplasm), encoded by ompN or ompC or phoE or ompF.
- Acetate [extracellular space] <-> Acetate [periplasm]. Acetate transport via diffusion (extracellular to periplasm), encoded by phoE or ompF or ompN or ompC.
- Adenine [extracellular space] <-> Adenine [periplasm]. Adenine transport via diffusion (extracellular to periplasm), encoded by phoE or ompF or ompN or ompC.
- 2-Oxoglutarate [extracellular space] <-> 2-Oxoglutarate [periplasm]. Alpha-ketoglutarate transport via diffusion (extracellular to periplasm), encoded by phoE or ompF or ompN or ompC.
- D-Alanyl-D-alanine [extracellular space] <-> D-Alanyl-D-alanine [periplasm]. D-alanyl-D-alanine (DalaDala) transport via diffusion (extracellular to periplasm), encoded by phoE or ompF or ompN or ompC.
- Arbutin [extracellular space] -> Arbutin [periplasm]. Arbutin transport via diffusion (extracellular to periplasm), encoded by ompC or ompN or phoE or ompF.
- L-Arabinose [extracellular space] <-> L-Arabinose [periplasm]. L-arabinose transport via diffusion (extracellular to periplasm), encoded by phoE or ompF or ompN or ompC.
- L-Arginine [extracellular space] <-> L-Arginine [periplasm]. L-arginine transport via diffusion (extracellular to periplasm), encoded by phoE or ompF or ompN or ompC.
- L-Ascorbate [extracellular space] <-> L-Ascorbate [periplasm]. L-ascorbate transport via diffusion (extracellular to periplasm), encoded by phoE or ompF or ompN or ompC.
- Biotin [extracellular space] <-> Biotin [periplasm]. Biotin transport via diffusion (extracellular to periplasm), encoded by ompC or ompN or phoE or ompF.
- Butanesulfonate [extracellular space] <-> Butanesulfonate [periplasm]. Butanesulfonate transport via diffusion (extracellular to periplasm), encoded by phoE or ompF or ompN or ompC.
- Butyrate (n-C4:0) [extracellular space] <-> Butyrate (n-C4:0) [periplasm]. Butyrate transport via diffusion (extracellular to periplasm), encoded by phoE or ompF or ompN or ompC.
- Allantoin [extracellular space] <-> Allantoin [periplasm]. Allantoin transport via diffusion (extracellular to periplasm), encoded by phoE or ompF or ompN or ompC.
- L-Asparagine [extracellular space] <-> L-Asparagine [periplasm]. L-asparagine transport via diffusion (extracellular to periplasm), encoded by phoE or ompF or ompN or ompC.
- Arsenite [extracellular space] <-> Arsenite [periplasm]. Arsenite transport via diffusion (extracellular to periplasm), encoded by phoE or ompF or ompN or ompC.
- Calcium [extracellular space] <-> Calcium [periplasm]. Calcium (Ca+2) transport via diffusion (extracellular to periplasm) (EC 3.6.3.8), encoded by phoE or ompF or ompN or ompC.
- D-Allose [extracellular space] <-> D-Allose [periplasm]. Allose transport via diffusion (extracellular to periplasm), encoded by phoE or ompF or ompN or ompC.
- L-Aspartate [extracellular space] <-> L-Aspartate [periplasm]. L-aspartate transport via diffusion (extracellular to periplasm), encoded by phoE or ompF or ompN or ompC.
- Cadmium [extracellular space] <-> Cadmium [periplasm]. Cadmium (Cd+2) transport via diffusion (extracellular to periplasm), encoded by phoE or ompF or ompN or ompC.
- Beta-Alanine [extracellular space] <-> Beta-Alanine [periplasm]. Beta-alanine transport via diffusion (extracellular to periplasm), encoded by phoE or ompF or ompN or ompC.
- Citrate [extracellular space] <-> Citrate [periplasm]. Citrate transport via diffusion (extracellular to periplasm), encoded by phoE or ompF or ompN or ompC.
- Cys Gly [extracellular space] <-> Cys Gly [periplasm]. L-Cysteinylglycine transport via diffusion (extracellular to periplasm), encoded by phoE or ompF or ompN or ompC.
- Choline [extracellular space] <-> Choline [periplasm]. Choline transport via diffusion (extracellular to periplasm), encoded by phoE or ompF or ompN or ompC.
- N,N'-diacetylchitobiose [extracellular space] <-> N,N'-diacetylchitobiose [periplasm]. Chitobiose transport via diffusion (extracellular to periplasm), encoded by ompC or ompF or ompN or phoE.
- L-Carnitine [extracellular space] <-> L-Carnitine [periplasm]. L-carnitine transport via diffusion (extracellular to periplasm), encoded by phoE or ompF or ompN or ompC.
- Cytosine [extracellular space] <-> Cytosine [periplasm]. Cytosine transport via diffusion (extracellular to periplasm), encoded by phoE or ompF or ompN or ompC.
- Chloride [extracellular space] <-> Chloride [periplasm]. Chloride (Cl-1) transport via diffusion (extracellular to periplasm), encoded by phoE or ompF or ompN or ompC.
- CMP [extracellular space] <-> CMP [periplasm]. CMP transport via diffusion (extracellular to periplasm), encoded by phoE or ompF or ompN or ompC.
- Chloramphenicol [extracellular space] <-> Chloramphenicol [periplasm]. Chloramphenicol transport via diffusion (extracellular to periplasm), encoded by ompN or ompC or ompF or phoE.
- CO2 [extracellular space] <-> CO2 [periplasm]. CO2 transport via diffusion (extracellular to periplasm), encoded by phoE or ompF or ompN or ompC.
- Co2+ [extracellular space] <-> Co2+ [periplasm]. Cobalt (Co+2) transport via diffusion (extracellular to periplasm), encoded by phoE or ompF or ompN or ompC.
- Copper [extracellular space] <-> Copper [periplasm]. Copper (Cu+2) transport via diffusion (extracellular to periplasm), encoded by ompC or phoE or ompF or ompN.
- Cu+ [extracellular space] <-> Cu+ [periplasm]. Copper (Cu+1) transport via diffusion (extracellular to periplasm), encoded by phoE or ompF or ompN or ompC.
- Hydrogen cyanide [extracellular space] <-> Hydrogen cyanide [periplasm]. Cyanide transport via diffusion (extracellular to periplasm), encoded by phoE or ompF or ompN or ompC.
- Cyanate [extracellular space] <-> Cyanate [periplasm]. Cyanate transport via diffusion (extracellular to periplasm), encoded by phoE or ompF or ompN or ompC.
- D-Cysteine [extracellular space] <-> D-Cysteine [periplasm]. D-cysteine transport via diffusion (extracellular to periplasm), encoded by phoE or ompF or ompN or ompC.
- L-Cysteine [extracellular space] <-> L-Cysteine [periplasm]. L-cysteine transport via diffusion (extracellular to periplasm), encoded by phoE or ompF or ompN or ompC.
- D-Carnitine [extracellular space] <-> D-Carnitine [periplasm]. D-carnitine transport via diffusion (extracellular to periplasm), encoded by ompN or ompC or ompF or phoE.
- Cytidine [extracellular space] <-> Cytidine [periplasm]. Cytidine transport via diffusion (extracellular to periplasm), encoded by phoE or ompF or ompN or ompC.
- D-Alanine [extracellular space] <-> D-Alanine [periplasm]. D-Alanine transport via diffusion (extracellular to periplasm), encoded by phoE or ompF or ompN or ompC.
- DAMP [extracellular space] <-> DAMP [periplasm]. DAMP transport via diffusion (extracellular to periplasm), encoded by phoE or ompF or ompN or ompC.
- D-Lactate [extracellular space] <-> D-Lactate [periplasm]. D-lactate transport via diffusion (extracellular to periplasm), encoded by phoE or ompF or ompN or ompC.
- 1,5-Diaminopentane [extracellular space] <-> 1,5-Diaminopentane [periplasm]. 1,5-Diaminopentane transport via diffusion (extracellular to periplasm), encoded by phoE or ompF or ompN or ompC.
- AMP [extracellular space] <-> AMP [periplasm]. AMP transport via diffusion (extracellular to periplasm), encoded by ompC or ompF or ompN or phoE.
- Decanoate (n-C10:0) [extracellular space] <-> Decanoate (n-C10:0) [periplasm]. Decanoate transport via diffusion (extracellular to periplasm), encoded by phoE or ompF or ompN or ompC.
- DCMP [extracellular space] <-> DCMP [periplasm]. DCMP transport via diffusion (extracellular to periplasm), encoded by phoE or ompF or ompN or ompC.
- DIMP C10H12N4O7P [extracellular space] <-> DIMP C10H12N4O7P [periplasm]. DIMP transport via diffusion (extracellular to periplasm), encoded by phoE or ompF or ompN or ompC.
- Deoxyinosine [extracellular space] <-> Deoxyinosine [periplasm]. Deoxyinosine transport via diffusion (extracellular to periplasm), encoded by phoE or ompF or ompN or ompC.
- N-Acetyl-D-glucosamine(anhydrous)N-Acetylmuramic acid [extracellular space] <-> N-Acetyl-D-glucosamine(anhydrous)N-Acetylmuramic acid [periplasm]. GlcNAc-anhMurNAc transport via diffusion (extracellular to periplasm), encoded by phoE or ompF or ompN or ompC.
- 2-Dehydro-3-deoxy-D-gluconate [extracellular space] <-> 2-Dehydro-3-deoxy-D-gluconate [periplasm]. 2-dehydro-3-deoxy-D-gluconate transport via diffusion (extracellular to periplasm), encoded by ompF or ompN or ompC or phoE.
- DGMP [extracellular space] <-> DGMP [periplasm]. DGMP transport via diffusion (extracellular to periplasm), encoded by phoE or ompF or ompN or ompC.
- Deoxyguanosine [extracellular space] <-> Deoxyguanosine [periplasm]. Deoxyguanosine transport via diffusion (extracellular to periplasm), encoded by phoE or ompF or ompN or ompC.
- Dihydroxyacetone [extracellular space] <-> Dihydroxyacetone [periplasm]. Dihydroxyacetone transport via diffusion (extracellular to periplasm), encoded by phoE or ompF or ompN or ompC.
- Dimethyl sulfoxide [extracellular space] <-> Dimethyl sulfoxide [periplasm]. Dimethyl sulfoxide transport via diffusion (extracellular to periplasm), encoded by phoE or ompF or ompN or ompC.
- Dimethyl sulfide [extracellular space] <-> Dimethyl sulfide [periplasm]. Dimethyl sulfide transport via diffusion (extracellular to periplasm), encoded by phoE or ompF or ompN or ompC.
- Dopamine [extracellular space] <-> Dopamine [periplasm]. Dopamine transport via diffusion (extracellular to periplasm), encoded by phoE or ompF or ompN or ompC.
- Doxorubicin [extracellular space] <-> Doxorubicin [periplasm]. Doxorubicin transport via diffusion (extracellular to periplasm), encoded by ompN or ompC or ompF or phoE.
- D-Serine [extracellular space] <-> D-Serine [periplasm]. D-serine transport via diffusion (extracellular to periplasm), encoded by phoE or ompF or ompN or ompC.
- DTMP [extracellular space] <-> DTMP [periplasm]. DTMP transport via diffusion (extracellular to periplasm), encoded by phoE or ompF or ompN or ompC.
- DUMP [extracellular space] <-> DUMP [periplasm]. DUMP transport via diffusion (extracellular to periplasm), encoded by phoE or ompF or ompN or ompC.
- Formaldehyde [extracellular space] <-> Formaldehyde [periplasm]. Formaldehyde transport via diffusion (extracellular to periplasm), encoded by phoE or ompF or ompN or ompC.
- Ethanolamine [extracellular space] <-> Ethanolamine [periplasm]. Ethanolamine transport via diffusion (extracellular), encoded by phoE or ompF or ompN or ompC.
- Ethanesulfonate [extracellular space] <-> Ethanesulfonate [periplasm]. Ethanesulfonate transport via diffusion (extracellular to periplasm), encoded by phoE or ompF or ompN or ompC.
- Ethanol [extracellular space] <-> Ethanol [periplasm]. Ethanol transport via diffusion (extracellular to periplasm), encoded by phoE or ompF or ompN or ompC.
- D-Fructose 6-phosphate [extracellular space] <-> D-Fructose 6-phosphate [periplasm]. Fructose 6-phosphate transport via diffusion (extracellular to periplasm), encoded by phoE or ompF or ompN or ompC.
- Fe2+ [extracellular space] <-> Fe2+ [periplasm]. Iron (II) transport via diffusion (extracellular to periplasm), encoded by phoE or ompF or ompN or ompC.
- Iron (Fe3+) [extracellular space] <-> Iron (Fe3+) [periplasm]. Iron (III) transport via diffusion (extracellular to periplasm), encoded by phoE or ompF or ompN or ompC.
- Fumarate [extracellular space] <-> Fumarate [periplasm]. Fumarate transport via diffusion (extracellular to periplasm), encoded by phoE or ompF or ompN or ompC.
- Fusidic acid [extracellular space] <-> Fusidic acid [periplasm]. Fusidic acid transport via diffusion (extracellular to periplasm), encoded by ompN or ompC or ompF or phoE.
- D-Glucose 1-phosphate [extracellular space] <-> D-Glucose 1-phosphate [periplasm]. D-glucose 1-phosphate transport via diffusion, encoded by phoE or ompF or ompN or ompC.
- Sn-Glycero-3-phosphocholine [extracellular space] <-> Sn-Glycero-3-phosphocholine [periplasm]. Glycero-3-phosphocholine transport via diffusion (extracellular to periplasm), encoded by phoE or ompF or ompN or ompC.
- Formate [extracellular space] <-> Formate [periplasm]. Formate transport via diffusion (extracellular to periplasm), encoded by phoE or ompF or ompN or ompC.
- Sn-Glycero-3-phosphoethanolamine [extracellular space] <-> Sn-Glycero-3-phosphoethanolamine [periplasm]. Glycero-3-phosphoethanolamine transport via diffusion (extracellular to periplasm), encoded by ompF or ompN or ompC or phoE.
- Glycerophosphoglycerol [extracellular space] <-> Glycerophosphoglycerol [periplasm]. Glycerophoglycerol transport via diffusion (extracellular to periplasm), encoded by phoE or ompF or ompN or ompC.
- Sn-Glycero-3-phospho-1-inositol [extracellular space] <-> Sn-Glycero-3-phospho-1-inositol [periplasm]. Glycero-3-phospho-1-inositol transport via diffusion (extracellular to periplasm), encoded by phoE or ompF or ompN or ompC.
- Glycerophosphoserine [extracellular space] <-> Glycerophosphoserine [periplasm]. Glycerophosphserine transport via diffusion (extracellular to periplasm), encoded by phoE or ompF or ompN or ompC.
- Fructoselysine [extracellular space] <-> Fructoselysine [periplasm]. Fructoselysine transporter via diffusion (extracellular), encoded by phoE or ompF or ompN or ompC.
- D-Fructuronate [extracellular space] <-> D-Fructuronate [periplasm]. D-fructuronate transport via diffusion (extracellular), encoded by phoE or ompF or ompN or ompC.
- D-Fructose [extracellular space] <-> D-Fructose [periplasm]. D-fructose transport via diffusion (extracellular to periplasm), encoded by phoE or ompF or ompN or ompC.
- L-Fucose [extracellular space] <-> L-Fucose [periplasm]. L-fucose transport via diffusion (extracellular to periplasm), encoded by phoE or ompF or ompN or ompC.
- D-Glucose 6-phosphate [extracellular space] <-> D-Glucose 6-phosphate [periplasm]. Glucose 6-phosphate transport via diffusion (extracellular to periplasm), encoded by phoE or ompF or ompN or ompC.
- Alpha-D-Galactose 1-phosphate [extracellular space] <-> Alpha-D-Galactose 1-phosphate [periplasm]. D-galactose 1-phosphate transport via diffusion (extracellular to periplasm), encoded by phoE or ompF or ompN or ompC.
- Beta D-Galactose [extracellular space] <-> Beta D-Galactose [periplasm]. Beta D-galactose transport via diffusion (extracellular to periplasm), encoded by phoE or ompF or ompN or ompC.
- D-Galactarate [extracellular space] <-> D-Galactarate [periplasm]. D-galactarte transport via diffusion (extracellular to periplasm), encoded by phoE or ompF or ompN or ompC.
- L-Galactonate [extracellular space] <-> L-Galactonate [periplasm]. L-galactonate transport via diffusion (extracellular to periplasm), encoded by ompC or ompN or ompF or phoE.
- Galactitol [extracellular space] <-> Galactitol [periplasm]. Galactitol transport via diffusion (extracellular to periplasm), encoded by phoE or ompF or ompN or ompC.
- D-Galacturonate [extracellular space] <-> D-Galacturonate [periplasm]. D-galacturonate transport via diffusion (extracellular to periplasm), encoded by phoE or ompF or ompN or ompC.
- D-Galactonate [extracellular space] <-> D-Galactonate [periplasm]. D-galactonate transport via diffusion (extracellular to periplasm), encoded by phoE or ompF or ompN or ompC.
- D-Galactose [extracellular space] <-> D-Galactose [periplasm]. D-galactose transport via diffusion (extracellular to periplasm), encoded by phoE or ompF or ompN or ompC.
- D-Glucosamine 6-phosphate [extracellular space] <-> D-Glucosamine 6-phosphate [periplasm]. D-glucosamine 6-phosphate transport via diffusion (extracellular to periplasm), encoded by phoE or ompF or ompN or ompC.
- D-Glucosamine [extracellular space] <-> D-Glucosamine [periplasm]. D-glucosamine transport via diffusion (extracellular to periplasm), encoded by phoE or ompF or ompN or ompC.
- D-Glucose [extracellular space] <-> D-Glucose [periplasm]. Glucose transport via diffusion (extracellular to periplasm), encoded by phoE or ompF or ompN or ompC.
- Gamma-butyrobetaine [extracellular space] <-> Gamma-butyrobetaine [periplasm]. Gamma-butyrobetaine transport via diffusion (extracellular to periplasm), encoded by phoE or ompF or ompN or ompC.
- L-Glutamine [extracellular space] <-> L-Glutamine [periplasm]. L-glutamine transport via diffusion (extracellular to periplasm), encoded by phoE or ompF or ompN or ompC.
- GDP [extracellular space] <-> GDP [periplasm]. GDP transport via diffusion (extracellular to periplasm), encoded by ompN or ompC or ompF or phoE.
- L-Glutamate [extracellular space] <-> L-Glutamate [periplasm]. L-glutamate transport via diffusion (extracellular to periplasm), encoded by phoE or ompF or ompN or ompC.
- D-Glyceraldehyde [extracellular space] <-> D-Glyceraldehyde [periplasm]. Glyceraldehyde transport via diffusion (extracellular to periplasm), encoded by phoE or ompF or ompN or ompC.
- D-Gluconate [extracellular space] <-> D-Gluconate [periplasm]. D-gluconate transport via diffusion (extracellular to periplasm), encoded by phoE or ompF or ompN or ompC.
- Glycine betaine [extracellular space] <-> Glycine betaine [periplasm]. Glycine betaine transport via diffusion (extracellular to periplasm), encoded by phoE or ompF or ompN or ompC.
- Glycerol 2-phosphate [extracellular space] <-> Glycerol 2-phosphate [periplasm]. Glycerol-2-phosphate transport via diffusion (extracellular to periplasm), encoded by ompC or phoE or ompF or ompN.
- D-Glucarate [extracellular space] <-> D-Glucarate [periplasm]. D-glucarate transport via diffusion (extracellular to periplasm), encoded by phoE or ompF or ompN or ompC.
- D-Glucuronate 1-phosphate [extracellular space] <-> D-Glucuronate 1-phosphate [periplasm]. D-glucuronate 1-phosphate transport via diffusion (extracellular to periplasm), encoded by phoE or ompF or ompN or ompC.
- Glycerol 3-phosphate [extracellular space] <-> Glycerol 3-phosphate [periplasm]. Glycerol-3-phosphate transport via diffusion (extracellular to periplasm), encoded by phoE or ompF or ompN or ompC.